keap1b (ZFIN:ZDB-GENE-080508-1)
Organism: Danio rerio
Type: Gene Ontology causal activity model

Annotated activities:
- keap1b acts causally upstream of or within cellular response to prostaglandin stimulus [genetic interaction: PMID 19001094]
- keap1b acts causally upstream of or within cellular response to xenobiotic stimulus [genetic interaction: PMID 19001094]